Nr1i2: innate immunity interactions
Curated in InnateDB. Organism: Mus musculus.

Chek1 interacts with Nr1i2 (physical association). anti bait coimmunoprecipitation, fibroblast, embryonic fibroblast cell line, PMID 24356582
Complex of 3 interactors (physical association). anti bait coimmunoprecipitation, fibroblast, embryonic fibroblast cell line, PMID 24356582